(4S)-carveol and (4S)-dihydrocarveol degradation

Organisms with evidence: Rhodococcus erythropolis
Source: MetaCyc
The source copy stores no step order; order and directions below are inferred from shared metabolites.

Reactions in order:
1. (4S,6S)-cis-carveol + a mycofactocinone => (+)-carvone + a mycofactocinol (EC 1.1.98.-; RXN-9401)
   enzyme: (4S,6S)-cis-carveol dehydrogenase [Rhodococcus erythropolis], encoded by limC (Q9RA05)
2. (+)-trans-carveol + NAD+ => (+)-carvone + NADH + H+ (EC 1.1.1.275; RXN-9397)
   enzyme: (+)-trans-carveol dehydrogenase, gene not recorded; activated by NAD+
3. (+)-carvone + a reduced unknown electron carrier => (-)-isodihydrocarvone + an oxidized unknown electron carrier (EC 1.3.99.25; RXN-9419)
   enzyme: (1R,4S)-iso-dihydrocarvone:acceptor 1,6-oxidoreductase, gene not recorded (protein carvon reductase)
   follows step 1
4. (-)-neoisodihydrocarveol + NAD+ => (-)-isodihydrocarvone + NADH + H+ (EC 1.1.1.296; RXN-9425)
   enzyme: (1R,2S,4S)-neoiso-dihydrocarveol dehydrogenase, gene not recorded (protein NAD+-dependent dihydrocarveol dehydrogenase)
5. (-)-isodihydrocarveol + NAD+ => (-)-isodihydrocarvone + NADH + H+ (EC 1.1.1.296; RXN-9426)
   enzyme: (1R,2R,4S)-iso-dihydrocarveol dehydrogenase, gene not recorded (protein NAD+-dependent dihydrocarveol dehydrogenase)
6. (-)-isodihydrocarvone + NADPH + H+ + oxygen => (4S,7R)-4-isopropenyl-7-methyloxepan-2-one + NADP+ + H2O (EC 1.14.13.105; RXN-9420)
   enzyme: (1R,4S)-iso-dihydrocarvone monooxygenase, gene not recorded (protein monocyclic monoterpene ketone monooxygenase); cofactors: FAD; inhibited by Zn2+, Hg2+
   follows step 3, 4
7. (4S,7R)-4-isopropenyl-7-methyloxepan-2-one + H2O => H+ + (3S,6R)-6-hydroxy-3-isopropenyl-heptanoate (EC 3.1.1.83; RXN-9421)
   enzyme: (4S,7R)-4-isopropenyl-7-methyloxepan-2-one hydrolase [Rhodococcus erythropolis], encoded by mlhB (Q9EX73); inhibited by 2-bromo-4'-nitroacetophenone
8. (3S,6R)-6-hydroxy-3-isopropenyl-heptanoate + NAD+ => H+ + (3S)-3-isopropenyl-6-oxoheptanoate + NADH (RXN-9422)
   enzyme: (3S,6R)-6-hydroxy-3-isopropenylheptanoate dehydrogenase, gene not recorded
9. (3S)-3-isopropenyl-6-oxoheptanoate + coenzyme A + ATP => (3S)-3-isopropenyl-6-oxoheptanoyl-CoA + ADP + phosphate (EC 6.2.1.-; RXN-9423)
   enzyme: (3S)-3-isopropenyl-6-oxoheptanoyl-CoA synthetase, gene not recorded
10. (-)-isodihydrocarvone => (-)-dihydrocarvone (RXN-9428)
   enzyme: (1R,4S)-iso-dihydrocarvone isomerase, gene not recorded
   follows step 3, 4, 5
11. (+)-dihydrocarveol + NAD+ => (-)-dihydrocarvone + NADH + H+ (EC 1.1.1.296; RXN-9429)
   enzyme: (+)-dihydrocarveol dehydrogenase, gene not recorded (protein NAD+-dependent dihydrocarveol dehydrogenase)
12. (-)-neodihydrocarveol + NAD+ => (-)-dihydrocarvone + NADH + H+ (EC 1.1.1.296; RXN-9430)
   enzyme: (1S,2R,4S)-neo-dihydrocarveol dehydrogenase, gene not recorded (protein NAD+-dependent dihydrocarveol dehydrogenase)
13. (-)-dihydrocarvone + oxygen + NADPH + H+ => (3S,6S)-6-isopropenyl-3-methyloxepan-2-one + H2O + NADP+ (EC 1.14.13.105; RXN-9431)
   enzyme: (-)-dihydrocarvone monooxygenase, gene not recorded (protein monocyclic monoterpene ketone monooxygenase); cofactors: FAD; inhibited by Hg2+, Zn2+
   follows step 10, 11
14. (3S,6S)-6-isopropenyl-3-methyloxepan-2-one + H2O => (5S)-6-hydroxy-5-isopropenyl-2-methylhexanoate + H+ (EC 3.1.1.83; RXN-9432)
   enzyme: (3S,6S)-6-isopropenyl-3-methyloxepan-2-one hydrolase [Rhodococcus erythropolis], encoded by mlhB (Q9EX73); inhibited by 2-bromo-4'-nitroacetophenone

Genes (2): limC, mlhB

Identifier: PWY-5927
Pathway class: Carveol Degradation
Expected taxonomic range: Bacteria
